Slc25a45 (MGI:MGI:2147731)
GO-CAM causal activity model. Organism: Mus musculus.

Other statements:
- Slc25a45 (located in mitochondrion) [high throughput direct assay: PMID 18614015]